Reaction: D-Tyrosinol + H2O2 = Acceptor + 2 H2O
Not balanced or not checked.
Compounds:
- D-Tyrosinol (MNXM167589; sabiorkM:22771), C9H13NO2, charge 0, SMILES N[C@@H](CO)CC1=CC=C(O)C=C1
- H2O2 (MNXM732620; chebi:16240), H2O2, charge 0, SMILES [H]OO[H]
- Acceptor (MNXM8975; keggC:C00028)
- H2O (WATER; mnx:WATER), H2O, charge 0, SMILES [H]O[H]

The same reaction in each source database:
- SABIO-RK: H2O2 + D-Tyrosinol = 2 H2O + Oxidized donor

Names: peroxidase
EC numbers: 1.11.1.7 (peroxidase)
Source identifiers: SABIO-RK 8021
MetaNetX MNXR133630
